GntR1 regulon
Lactobacillus plantarum WCFS1, RegPrecise 3

Biological process: Gluconate utilization
Effector: Gluconate
Regulator family: RpiR
Regulator locus tag: lp_1157
Regulog: GntR1 - Lactobacillaceae
Regulator type: Transcription factor
Size: 3 genes in 1 operons
Method: comparative genomics reconstruction; positions are relative to the first gene's start codon

Regulated operons:
Operon gntZ-gntK-gntP
  Sites: AATGAAAATAATTTACAAA at -109 (score 6); TATGTAAATAGTTTTATTA at -77 (score 5.1)
  gntZ (lp_1251): 6-phosphogluconate dehydrogenase, decarboxylating (EC 1.1.1.44)
  gntK (lp_1250): Gluconokinase (EC 2.7.1.12)
  gntP (lp_1249): H+/gluconate symporter related permease
